Reaction: H2O + Diadenosine pentaphosphate <-> AMP + Adenosine 5'-tetraphosphate (SABIO-RK)

Homo sapiens: In phosphorous-containing anhydrides (EC 3.6.1), NUDT3 (O95989). Source: The diadenosine hexaphosphate hydrolases from Schizosaccharomyces pombe and Saccharomyces cerevisiae are homologues of the human diphosphoinositol polyphosphate phosphohydrolase. Overlapping substrate specificities in a MutT-type protein (PMID 10419486).
  Diadenosine pentaphosphate + H2O => AMP + Adenosine 5'-tetraphosphate; recombinant; pH 7.6, 37 °C; concentration(Diadenosine pentaphosphate) 2e-06 to 0.0002 M, Km(Diadenosine pentaphosphate) 7.7e-06 ± 2.2e-06 M, kcat/Km(Diadenosine pentaphosphate) 5.5e-06 M^-1 s^-1, concentration(unknown compound) 0.001 mg/ml, kcat 0.42 ± 0.13 s^-1